A compound

[Properties]
  Formula: C12H18O
  Exact mass: 178.1358
  Mol weight: 178.27

[Classification]
  Prodrugs [br08324.html]

Name of this compound: Propofol
KEGG compound C07523
Also called: 2,6-Diisopropylphenol

[Comment]
  Same as: D00549

[Cross-references]
  CAS: 2078-54-8
  PubChem: 9726
  ChEBI: 44915
  PDB-CCD: PFL[PDBj]
  J-GLOBAL: J102.606B
